Caption: The conversion of glucoraphanin to sulforaphane, and its subsequent metabolism. Hydrolytic conversion of glucoraphanin to sulforaphane occurs through the action of physical damage to the plant, by either the action of plant-derived myrosinase (intracellular broccoli thioglucosidase) or the microbiota of the human colon. After rapid diffusion into the cells of the intestinal epithelium, sulforaphane undergoes metabolism via the mercapturic acid pathway. This process involves its initial conjugation with glutathione, rapidly catalyzed by important glutathione S-transferase (GST) enzymes. The process of N-acetylation (to form sulforaphane-N-acteylcysteine) is important for the subsequent excretion of sulforaphane from the body.
Paper: Dietary Sulforaphane in Cancer Chemoprevention: The Role of Epigenetic Regulation and HDAC Inhibition. Stephanie M. Tortorella, et al. Antioxid Redox Signal. 2015 Jun 1;22(16):1382-1424. PMC4432495, F3
Pathway figure: Dietary Sulforaphane in Cancer Chemoprevention: The Role of Epigenetic Regulation and HDAC Inhibition
